MNXR186363: reaction in the MetaNetX namespace

Reaction: a tetrahydrofolate (MNXM13027) + formaldehyde (MNXM1364673) = H2O (WATER)
Not balanced or not checked.

The same reaction in each source database:
- ModelSEED rxn45552: Formaldehyde + THF-GLU-N = H2O
